Model of the regulation of light-mediated AS
Light Regulation of Alternative Pre-mRNA Splicing in Plants. Hangxiao Zhang, et al. Photochem Photobiol. 2017 Jan;93(1):159-165. PMC6677558, F1

Model of the regulation of light-mediated AS. Light regulates AS widely via three primary types of sensory photoreceptor pathways (phytochromes, cryptochromes and ZTL/LKP2/FKF1) or retrograde signals from chloroplast. Splicing factors, such as RS31, SR30, SR34a, RRC1 and SKIP, are involved in light-mediated AS regulation, whereas these splicing factors are also under the regulation of AS. Intriguingly, AS of PHYA, CRY2, ZTL and other genes involved in light signaling pathways, such as COP1, HYH, CCA1 and TOC1, might form a feedback loop in response to light. Solid arrow illustrates genes involved in light signaling pathway to regulate AS. Thick broken arrow represents weak indirect evidence that genes involved in light signaling pathway to regulate AS. Dash arrow indicates genes that are under the regulation of AS. Light-mediated AS has function on dominant negative regulation, different subcellular localization or taking part in NMD pathway.

Candidate Homo sapiens genes, from OCR of the figure and alias matching: COP1, CCA1, HPR
